A human disease entry

This disease is Congenital suprabulbar paresis.
KEGG disease H01837
Also called: Worster Drought syndrome
Category: Nervous system disease

Congenital suprabulbar paresis (Worster- Drought syndrome) is a permanent movement disorder of the bulbar muscles causing persistent difficulties with swallowing, feeding, speech, and saliva control owing to a non-progressive disturbance in early brain development. Owing to the paresis of the orbicularis oris the patient is unable to round the lips or to blow, but as other facial muscles are not affected he can smile normally and close his eyes. An increased jaw jerk and a positive snout reflex are sometimes found, suggesting an upper motor neurone lesion. Congenital suprabulbar paresis has not yet been recognised in the literature as a genetic entity but occasional familial cases suggest that it may have a genetic basis.

[Classification]
  Human diseases in ICD-11 classification > 08 Diseases of the nervous system > Cerebral palsy > 8D23  Worster-Drought syndrome

[Cross-references]
  ICD-11: 8D23
  MeSH: C536747
  OMIM: 185480

[References]
  Clark M et al. Worster-Drought syndrome: poorly recognized despite severe and persistent difficulties with feeding and speech. Dev Med Child Neurol 52:27-32 (2010) doi:10.1111/j.1469-8749.2009.03475.x
  Patton MA et al. A family with congenital suprabulbar paresis (Worster-Drought syndrome). Clin Genet 29:147-50 (1986) PMID:3955865
